One subsystem of iML1515, a genome-scale metabolic model of Escherichia coli str. K-12 substr. MG1655: 29 reactions and 25 genes.

- (S)-Dihydroorotate + H2O ⇌ N-Carbamoyl-L-aspartate + H+ in the cytosol. Dihydroorotase (EC 3.5.2.3), encoded by pyrC.
- H+ + Orotidine 5'-phosphate → CO2 + UMP in the cytosol. Orotidine-5'-phosphate decarboxylase (EC 4.1.1.23), encoded by pyrF.
- (S)-Dihydroorotate + Menaquinone 8 → Menaquinol 8 + Orotate in the cytosol. Dihydroorotic acid (menaquinone-8), encoded by pyrD.
- Orotidine 5'-phosphate + Diphosphate ⇌ Orotate + 5-Phospho-alpha-D-ribose 1-diphosphate in the cytosol. Orotate phosphoribosyltransferase (EC 2.4.2.10), encoded by pyrE.
- L-Glutamine + H2O + 5-Phospho-alpha-D-ribose 1-diphosphate → L-Glutamate + Diphosphate + 5-Phospho-beta-D-ribosylamine in the cytosol. Glutamine phosphoribosyldiphosphate amidotransferase (EC 2.4.2.14), encoded by purF.
- ATP + Glycine + 5-Phospho-beta-D-ribosylamine ⇌ ADP + N1-(5-Phospho-D-ribosyl)glycinamide + H+ + Phosphate in the cytosol. Phosphoribosylglycinamide synthase (EC 6.3.4.13), encoded by purD.
- ATP + Formate + N1-(5-Phospho-D-ribosyl)glycinamide → ADP + N2-Formyl-N1-(5-phospho-D-ribosyl)glycinamide + H+ + Phosphate in the cytosol. GAR transformylase-T (EC 2.1.2.-), encoded by purT.
- 10-Formyltetrahydrofolate + N1-(5-Phospho-D-ribosyl)glycinamide ⇌ N2-Formyl-N1-(5-phospho-D-ribosyl)glycinamide + H+ + 5,6,7,8-Tetrahydrofolate in the cytosol. Phosphoribosylglycinamide formyltransferase (EC 2.1.2.2), encoded by purN.
- ATP + N2-Formyl-N1-(5-phospho-D-ribosyl)glycinamide + L-Glutamine + H2O → ADP + 2-(Formamido)-N1-(5-phospho-D-ribosyl)acetamidine + L-Glutamate + H+ + Phosphate in the cytosol. Phosphoribosylformylglycinamidine synthase (EC 6.3.5.3), encoded by purL.
- ATP + 2-(Formamido)-N1-(5-phospho-D-ribosyl)acetamidine → ADP + 5-amino-1-(5-phospho-D-ribosyl)imidazole + 2 H+ + Phosphate in the cytosol. Phosphoribosylaminoimidazole synthase (EC 6.3.3.1), encoded by purM.
- 5-amino-1-(5-phospho-D-ribosyl)imidazole + ATP + Bicarbonate → 5-phosphoribosyl-5-carboxyaminoimidazole + ADP + H+ + Phosphate in the cytosol. Phosphoribosylaminoimidazole carboxylase (EC 6.3.4.18), encoded by purK.
- 5-amino-1-(5-phospho-D-ribosyl)imidazole-4-carboxylate ⇌ 5-phosphoribosyl-5-carboxyaminoimidazole in the cytosol. Phosphoribosylaminoimidazole carboxylase (mutase rxn) (EC 5.4.99.18), encoded by purE.
- 10-Formyltetrahydrofolate + 5-Amino-1-(5-Phospho-D-ribosyl)imidazole-4-carboxamide ⇌ 5-Formamido-1-(5-phospho-D-ribosyl)imidazole-4-carboxamide + 5,6,7,8-Tetrahydrofolate in the cytosol. Phosphoribosylaminoimidazolecarboxamide formyltransferase (EC 2.1.2.3), encoded by purH.
- H2O + IMP ⇌ 5-Formamido-1-(5-phospho-D-ribosyl)imidazole-4-carboxamide in the cytosol. IMP cyclohydrolase (EC 2.1.2.3, 3.5.4.10), encoded by purH.
- (S)-Dihydroorotate + Ubiquinone-8 → Orotate + Ubiquinol-8 in the cytosol. Dihydoorotic acid dehydrogenase (quinone8), encoded by pyrD.
- ATP + L-Glutamine + H2O + UTP → ADP + CTP + L-Glutamate + 2 H+ + Phosphate in the cytosol. CTP synthase (glutamine) (EC 6.3.4.2), encoded by pyrG.
- L-Aspartate + Carbamoyl phosphate → N-Carbamoyl-L-aspartate + H+ + Phosphate in the cytosol. Aspartate carbamoyltransferase (EC 2.1.3.2), encoded by (pyrI and pyrB) or pyrB.
- 5-amino-1-(5-phospho-D-ribosyl)imidazole-4-carboxylate + L-Aspartate + ATP → (S)-2-[5-Amino-1-(5-phospho-D-ribosyl)imidazole-4-carboxamido]succinate + ADP + H+ + Phosphate in the cytosol. Phosphoribosylaminoimidazolesuccinocarboxamide synthase (EC 6.3.2.6), encoded by purC.
- (S)-2-[5-Amino-1-(5-phospho-D-ribosyl)imidazole-4-carboxamido]succinate ⇌ 5-Amino-1-(5-Phospho-D-ribosyl)imidazole-4-carboxamide + Fumarate in the cytosol. Adenylosuccinate lyase (EC 4.3.2.2), encoded by purB.
- N6-(1,2-Dicarboxyethyl)-AMP ⇌ AMP + Fumarate in the cytosol. Adenylsuccinate lyase (EC 4.3.2.2), encoded by purB.
- (S)-Dihydroorotate + Fumarate → Orotate + Succinate in the cytosol. Fumarate dependent DHORD (EC 1.3.98.1), no gene assigned.
- Alpha-D-Ribose 5-phosphate + Uracil ⇌ H2O + Pseudouridine 5 phosphate in the cytosol. YUMP synthetase, encoded by psuG.
- ATP + Pseudouridine → ADP + H+ + Pseudouridine 5 phosphate in the cytosol. Pseudouridine kinase, encoded by psuK.
- GMP-N-?-(N-?-acetyl lysine methyl ester) 5'-phosphoramidate + H2O → GMP + N-?-acetyl lysine methyl ester in the cytosol. Purine Nucleoside Phorphoramidase, encoded by hinT.
- GMP + 2 H+ + Nicotinamide adenine dinucleotide phosphate - reduced → IMP + Nicotinamide adenine dinucleotide phosphate + Ammonium in the cytosol. GMP reductase (EC 1.7.1.7), encoded by guaC.
- H2O + IMP + Nicotinamide adenine dinucleotide → H+ + Nicotinamide adenine dinucleotide - reduced + Xanthosine 5'-phosphate in the cytosol. IMP dehydrogenase (EC 1.1.1.205), encoded by guaB.
- ATP + L-Glutamine + H2O + Xanthosine 5'-phosphate → AMP + L-Glutamate + GMP + 2 H+ + Diphosphate in the cytosol. GMP synthase (EC 6.3.5.2), encoded by guaA.
- ATP + Ammonium + Xanthosine 5'-phosphate → AMP + GMP + 2 H+ + Diphosphate in the cytosol. GMP synthase (EC 6.3.5.2), encoded by guaA.
- L-Aspartate + GTP + IMP → N6-(1,2-Dicarboxyethyl)-AMP + GDP + 2 H+ + Phosphate in the cytosol. Adenylosuccinate synthase (EC 6.3.4.4), encoded by purA.

Subsystem: Purine and Pyrimidine Biosynthesis